# C1y-C1y:O2x+*-*+S2a:C1y+C2y-C1y+C2y; O2x-O1a:C1y-*:C1y-C1y
KEGG reaction class RC01765 (atom-type changes at the reaction centre, the different atoms and the matched atoms)

## Substrate-product pairs
Bromobenzene-2,3-oxide / 2,3-Dihydro-2-S-glutathionyl-3-hydroxy bromobenzene

## Reactions
Bromobenzene-2,3-oxide + Glutathione <=> 2,3-Dihydro-2-S-glutathionyl-3-hydroxy bromobenzene (R07070)

## Pathways
Metabolism of xenobiotics by cytochrome P450 (rn00980)

## Orthologs
glutathione S-transferase [EC:2.5.1.18] (K00799)
prostaglandin-H2 D-isomerase / glutathione transferase [EC:5.3.99.2 2.5.1.18] (K04097)
glutathione S-transferase kappa 1 [EC:2.5.1.18] (K13299)
glutathione S-transferase P [EC:2.5.1.18] (K23790)
